Measured equilibrium constants and enthalpies of enzyme-catalysed reactions
benzyl alcohol(aq) + NAD(aq) = benzaldehyde(aq) + NADH(aq)
  MacKintosh R.W.; Fewson C.A.; Biochem. J.; 250 743 (1988). Method: spectrophotometry. Buffer: bicine + NaOH (0.1 mol dm-3).
  - K' 0.097, T 300.15 K, pH 9.5, rating C

Thermodynamics of the reactions of aryl-alcohol dehydrogenase (EC 1.1.1.90), NIST TECRDB.